(2E,5S,6E,8E,10E)-1-aminododeca-2,6,8,10-tetraen-5-ol (cpd33959) in ModelSEED biochemistry

formula C12H20NO, charge 1, mass 194.296; SMILES C/C=C/C=C/C=C/[C@@H](O)C/C=C/C[NH3+]; InChIKey IWHNBGKZOVCSTH-QHHLHPODSA-O

Synonyms: [(2E,5S,6E,8E,10E)-5-hydroxydodeca-2,6,8,10-tetraenyl]azanium

MetaCyc CPD-19932; ChEBI 142545

Consumed in:
- Pyruvate + (2E,5S,6E,8E,10E)-1-aminododeca-2,6,8,10-tetraen-5-ol <=> L-Alanine + (2E,5S,6E,8E,10E)-5-hydroxydodeca-2,6,8,10-tetraenal (rxn41585, EC 2.6.1.ae)
- (2E,5S,6E,8E,10E)-1-aminododeca-2,6,8,10-tetraen-5-ol <=> (3Z,5S,6E,8E,10E)-1-aminododeca-3,6,8,10-tetraen-5-ol (rxn43811)